PCBP1 (Homo sapiens): relations recorded in Comparative Toxicogenomics Database
Gene-to-gene relations here were derived automatically, often by joining two papers through a shared chemical. They need not mean that one gene acts on the other.

PCBP1 has its state changed by ABCC1 [PMID 12018890, 23052202, 26598702]; AQP7 [PMID 11972053, 32406909]; AQP9 [PMID 11972053, 15336539, 16968895, 19100828, 19341753, 23563754 and 3 more]; AS3MT [PMID 28537708, 32406909]; CSF3 [PMID 22940758, 26598702]; CTSL [PMID 23968587, 32406909]; FLOT1 [PMID 22669515, 25895662]; FLOT2 [PMID 22669515, 25895662]; GSTO1 [PMID 16930657, 32406909]; OGA; PNP [PMID 12928150, 19248796, 32406909]; SLC2A1 [PMID 17064664, 26598702]; SLCO1B1 [PMID 16479312, 32406909].
PCBP1 is affected by 2,4,6-tribromophenol [PMID 31675489]; Arsenic Trioxide [PMID 26598702]; CD437 [PMID 12958071]; CGP 52608 [PMID 28238834]; Cuprizon [PMID 34122009]; FR900359 [PMID 37730182]; Selenium [PMID 19244175]; acetylsalicylic acid [PMID 15928584]; aflatoxin B1 [PMID 27153756]; arsenite(3-) [PMID 32406909]; benzatropine [PMID 34122009]; benzo[a]pyrene [PMID 27901495, 33278487]; bisphenol A [PMID 30903817, 31629898]; butanal [PMID 26079696]; caffeine [PMID 35688186]; cannabidiol [PMID 34122009]; chloropicrin [PMID 26352163]; clozapine [PMID 34122009]; copper(II) oxide [PMID 25470785]; coumarin [PMID 35688186]; cyclosporin A [PMID 25562108]; enzyme inhibitor [PMID 23301498]; ivermectin [PMID 32959892]; menadione [PMID 20044591]; methotrexate [PMID 24736981].
PCBP1 is affected by methylmercury chloride [PMID 23179753]; okadaic acid [PMID 19397276]; phenol red [PMID 31629898]; ribonucleotide; silicon dioxide [PMID 25895662]; sodium arsenite [PMID 30528433]; tamoxifen [PMID 14699072, 17555576]; trichostatin A [PMID 28542535]; valproic acid [PMID 20546886, 22083351, 25979313]; vorinostat [PMID 22083351].
PCBP1 is in a complex with G3BP1; RORA.